Category: Immature neurons
Organism: Homo sapiens
Source: PanglaoDB, cell type

Members (38):
ASCL1, BCL2, CREB1, CUL5, CUX2, EPHA3, EPHA7, FEZF2, FOXD2, FUT9, HIVEP2, ICAM5, LHX6, NES, NEUROD1, NEUROG2, NF1, NOTCH1, NOTCH3, NTRK1, NTRK3, PAX6, PCLO, POMC, PROX1, RAX, RBFOX3, RND2, ROBO1, SLC12A5, SLC1A1, SLC6A5, SOX5, SSTR2, STIM2, SYN1, TBR1, YY2